High activity of immune response
Extracting replicable associations across multiple studies: Empirical Bayes algorithms for controlling the false discovery rate. David Amar, et al. PLoS Comput Biol. 2017 Aug;13(8):e1005700. PMC5576761, F4

Nodes are genes, and edges are either protein-protein interactions or known pathway interactions. Left: all genes in the component, including up-, down-regulated, and mixed genes. Right: the up-regulated genes only. This subnetwork suggests high activity of immune response (which was identified in the original study). Two central genes in the immune response are INFG and JAK2. Our analysis detected both, whereas the original study detected only IFNG. Moreover, the connectivity of the network is established by our newly detected genes.

Text mining of the figure suggests these Homo sapiens genes: GBE1, CCL3, GZMA, FASLG, PRF1, IFNG, EOMES, CXCL13, MCM5, E2F2, CDC45, CENPM, ZWINT, PSMA4, GINS3, SKA1, NUP50, SRR, MED31, NUP188, CHAF1A, PSAT1
